Curated chemical-gene interactions, Comparative Toxicogenomics Database
Organism: Gallus gallus

The compound results in increased expression of mRNA:
- CASP3, CYCS, DNM1L, HSP90AA1, HSPA2, IL17A, IL2, IL8L2, TMBIM4, TP53 (PMID 31514009)
- LITAF, NFKB1, NOS2 (PMID 32302855)
- ATG5, BECN1 (PMID 31546213)

The compound results in increased expression of protein:
- ATG4B, ATG5, BECN1, GPT, MAP1LC3B (PMID 31546213)
- BAX, DNM1L, NOS2, TP53 (PMID 32302855)
- CASP3 (PMID 31514009)

The compound results in decreased expression of mRNA:
- BCL2, IFNG, IL10, IL4, MFN1, MFN2, OPA1 (PMID 31514009)
- MTOR, PKM, SQSTM1 (PMID 31546213)

The compound results in decreased expression of protein:
- MFN1, MFN2, OPA1, TP53 (PMID 31514009)
- CAT, PKM, SQSTM1 (PMID 31546213)
- BCL2 (PMID 32302855)

The compound results in decreased phosphorylation of protein:
- AKT1, MTOR (PMID 31546213)

The compound affects the expression of mRNA:
- IL12B, IL6 (PMID 31514009)

The compound affects the expression of protein:
- DNM1L (PMID 31514009)

Interactions in context:
- PKM protein affects the reaction [the compound results in decreased phosphorylation of AKT1 protein] (PMID 31546213)
- the compound promotes the reaction [Copper results in increased expression of BAX protein] (PMID 32302855)
- Copper promotes the reaction [the compound results in increased expression of BAX protein] (PMID 32302855)
- the compound promotes the reaction [Copper results in decreased expression of BCL2 mRNA] (PMID 32302855)
- the compound promotes the reaction [Copper results in decreased expression of BCL2 protein] (PMID 32302855)
- [Copper co-treated with the compound] results in decreased expression of BCL2 mRNA (PMID 31514009)
- Copper promotes the reaction [the compound results in decreased expression of BCL2 mRNA] (PMID 32302855)
- Copper promotes the reaction [the compound results in decreased expression of BCL2 protein] (PMID 32302855)
- [Copper co-treated with the compound] results in increased expression of CASP3 mRNA (PMID 31514009)
- [Copper co-treated with the compound] results in increased expression of CASP3 protein (PMID 31514009)
- 3-methyladenine promotes the reaction [the compound results in decreased expression of CAT protein] (PMID 31546213)
- the compound promotes the reaction [Copper results in decreased expression of CAT protein] (PMID 32302855)
- Copper promotes the reaction [the compound results in decreased expression of CAT protein] (PMID 32302855)
- [Copper co-treated with the compound] results in increased expression of CYCS mRNA (PMID 31514009)
- the compound promotes the reaction [Copper results in increased expression of DNM1L mRNA] (PMID 32302855)
- the compound promotes the reaction [Copper results in increased expression of DNM1L protein] (PMID 32302855)
- [Copper co-treated with the compound] affects the expression of DNM1L protein (PMID 31514009)
- [Copper co-treated with the compound] results in increased expression of DNM1L mRNA (PMID 31514009)
- Copper promotes the reaction [the compound results in increased expression of DNM1L mRNA] (PMID 32302855)
- Copper promotes the reaction [the compound results in increased expression of DNM1L protein] (PMID 32302855)
- [Copper co-treated with the compound] results in increased expression of HSP90AA1 mRNA (PMID 31514009)
- [Copper co-treated with the compound] results in increased expression of HSPA2 mRNA (PMID 31514009)
- [Copper co-treated with the compound] results in decreased expression of IFNG mRNA (PMID 31514009)
- [Copper co-treated with the compound] results in decreased expression of IL10 mRNA (PMID 31514009)
- [Copper co-treated with the compound] affects the expression of IL12B mRNA (PMID 31514009)
- [Copper co-treated with the compound] results in increased expression of IL17A mRNA (PMID 31514009)
- [Copper co-treated with the compound] results in increased expression of IL2 mRNA (PMID 31514009)
- [Copper co-treated with the compound] results in decreased expression of IL4 mRNA (PMID 31514009)
- [Copper co-treated with the compound] affects the expression of IL6 mRNA (PMID 31514009)
- [Copper co-treated with the compound] results in increased expression of IL8L2 mRNA (PMID 31514009)
- the compound promotes the reaction [Copper results in increased expression of LITAF mRNA] (PMID 32302855)
- Copper promotes the reaction [the compound results in increased expression of LITAF mRNA] (PMID 32302855)
- PKM protein affects the reaction [the compound results in increased expression of MAP1LC3B protein] (PMID 31546213)
- the compound promotes the reaction [Copper results in decreased expression of MFN1 mRNA] (PMID 32302855)
- the compound promotes the reaction [Copper results in decreased expression of MFN1 protein] (PMID 32302855)
- [Copper co-treated with the compound] results in decreased expression of MFN1 mRNA (PMID 31514009)
- [Copper co-treated with the compound] results in decreased expression of MFN1 protein (PMID 31514009)
- Copper promotes the reaction [the compound results in decreased expression of MFN1 mRNA] (PMID 32302855)
- Copper promotes the reaction [the compound results in decreased expression of MFN1 protein] (PMID 32302855)
- the compound promotes the reaction [Copper results in decreased expression of MFN2 protein] (PMID 32302855)
- [Copper co-treated with the compound] results in decreased expression of MFN2 mRNA (PMID 31514009, 32302855)
- [Copper co-treated with the compound] results in decreased expression of MFN2 protein (PMID 31514009)
- Copper promotes the reaction [the compound results in decreased expression of MFN2 protein] (PMID 32302855)
- PKM protein affects the reaction [the compound results in decreased phosphorylation of MTOR protein] (PMID 31546213)
- the compound promotes the reaction [Copper results in increased expression of NFKB1 mRNA] (PMID 32302855)
- Copper promotes the reaction [the compound results in increased expression of NFKB1 mRNA] (PMID 32302855)
- the compound promotes the reaction [Copper results in increased expression of NOS2 mRNA] (PMID 32302855)
- the compound promotes the reaction [Copper results in increased expression of NOS2 protein] (PMID 32302855)
- Copper promotes the reaction [the compound results in increased expression of NOS2 mRNA] (PMID 32302855)
- Copper promotes the reaction [the compound results in increased expression of NOS2 protein] (PMID 32302855)
- the compound promotes the reaction [Copper results in decreased expression of OPA1 protein] (PMID 32302855)
- [Copper co-treated with the compound] results in decreased expression of OPA1 mRNA (PMID 31514009, 32302855)
- [Copper co-treated with the compound] results in decreased expression of OPA1 protein (PMID 31514009)
- Copper promotes the reaction [the compound results in decreased expression of OPA1 protein] (PMID 32302855)
- PKM protein affects the reaction [the compound results in decreased expression of SQSTM1 protein] (PMID 31546213)
- the compound promotes the reaction [Copper results in increased expression of TMBIM4 mRNA] (PMID 32302855)
- [Copper co-treated with the compound] results in increased expression of TMBIM4 mRNA (PMID 31514009)
- Copper promotes the reaction [the compound results in increased expression of TMBIM4 mRNA] (PMID 32302855)
- the compound promotes the reaction [Copper results in increased expression of TP53 mRNA] (PMID 32302855)
- the compound promotes the reaction [Copper results in increased expression of TP53 protein] (PMID 32302855)
- [Copper co-treated with the compound] results in increased expression of TP53 mRNA (PMID 31514009)
- Copper promotes the reaction [the compound results in increased expression of TP53 mRNA] (PMID 32302855)
- Copper promotes the reaction [the compound results in increased expression of TP53 protein] (PMID 32302855)

Effects on cell and tissue processes:
- the compound results in increased apoptotic process, in Thalamus (PMID 32302855)
- the compound results in increased apoptotic process, in Cerebrum, Neurons (PMID 31514009)
- the compound results in increased apoptotic process, in Cerebellum, Neurons (PMID 31514009)
- the compound results in increased apoptotic process, in Brain Stem, Neurons (PMID 31514009)
- [Copper co-treated with the compound] results in increased apoptotic process, in Thalamus (PMID 32302855)
- [Copper co-treated with the compound] results in increased apoptotic process, in Cerebrum, Neurons (PMID 31514009)
- [Copper co-treated with the compound] results in increased apoptotic process, in Cerebellum, Neurons (PMID 31514009)
- [Copper co-treated with the compound] results in increased apoptotic process, in Brain Stem, Neurons (PMID 31514009)
- the compound results in increased autolysosome, in Embryo, Nonmammalian, Hepatocytes, Cells, Cultured (PMID 31546213)
- [the compound results in increased autophagy] which results in increased autolysosome, in Embryo, Nonmammalian, Hepatocytes, Cells, Cultured (PMID 31546213)
- 3-methyladenine promotes the reaction [the compound results in increased autophagosome], in Embryo, Nonmammalian, Hepatocytes, Cells, Cultured (PMID 31546213)
- the compound results in increased autophagosome, in Embryo, Nonmammalian, Hepatocytes, Cells, Cultured (PMID 31546213)
- [the compound results in increased autophagosome assembly] which results in increased autophagosome, in Liver (PMID 31546213)
- the compound results in increased autophagosome assembly, in Liver (PMID 31546213)
- [the compound results in increased autophagy] which results in increased autophagosome assembly, in Liver (PMID 31546213)
- the compound results in increased autophagy, in Liver (PMID 31546213)
- the compound results in increased autophagy, in Embryo, Nonmammalian, Hepatocytes, Cells, Cultured (PMID 31546213)
- 3-methyladenine promotes the reaction [the compound results in decreased cellular metabolic process], in Embryo, Nonmammalian, Hepatocytes, Cells, Cultured (PMID 31546213)
- the compound results in decreased cellular metabolic process, in Embryo, Nonmammalian, Hepatocytes, Cells, Cultured (PMID 31546213)
- 3-methyladenine promotes the reaction [[the compound results in increased detection of oxidative stress] which results in increased abundance of Malondialdehyde], in Embryo, Nonmammalian, Hepatocytes, Cells, Cultured (PMID 31546213)
- the compound affects detection of oxidative stress, in Thalamus (PMID 32302855)
- [the compound affects detection of oxidative stress] which results in increased abundance of Malondialdehyde, in Thalamus (PMID 32302855)
- the compound promotes the reaction [[Copper affects detection of oxidative stress] which results in increased abundance of Malondialdehyde], in Thalamus (PMID 32302855)
- the compound results in increased detection of oxidative stress, in Liver (PMID 31546213)
- the compound results in increased detection of oxidative stress, in Embryo, Nonmammalian, Hepatocytes, Cells, Cultured (PMID 31546213)
- [the compound results in increased detection of oxidative stress] which results in increased abundance of Malondialdehyde, in Liver (PMID 31546213)
- [the compound results in increased detection of oxidative stress] which results in increased abundance of Malondialdehyde, in Embryo, Nonmammalian, Hepatocytes, Cells, Cultured (PMID 31546213)
- Copper promotes the reaction [[the compound affects detection of oxidative stress] which results in increased abundance of Malondialdehyde], in Thalamus (PMID 32302855)
- 3-methyladenine promotes the reaction [[the compound affects glutathione metabolic process] which results in decreased abundance of Glutathione], in Embryo, Nonmammalian, Hepatocytes, Cells, Cultured (PMID 31546213)
- the compound affects glutathione metabolic process, in Embryo, Nonmammalian, Hepatocytes, Cells, Cultured (PMID 31546213)
- [the compound affects glutathione metabolic process] which results in decreased abundance of Glutathione, in Embryo, Nonmammalian, Hepatocytes, Cells, Cultured (PMID 31546213)
- the compound results in increased leukocyte migration involved in inflammatory response, in Thalamus (PMID 32302855)
- the compound results in increased leukocyte migration involved in inflammatory response, in Liver (PMID 31546213)
- [Copper co-treated with the compound] results in increased leukocyte migration involved in inflammatory response, in Thalamus (PMID 32302855)
- the compound results in decreased mitochondrion organization, in Cerebrum (PMID 31514009)
- the compound results in decreased mitochondrion organization, in Cerebellum (PMID 31514009)
- the compound results in decreased mitochondrion organization, in Brain Stem (PMID 31514009)
- [Copper co-treated with the compound] results in decreased mitochondrion organization, in Cerebrum (PMID 31514009)
- [Copper co-treated with the compound] results in decreased mitochondrion organization, in Cerebellum (PMID 31514009)
- [Copper co-treated with the compound] results in decreased mitochondrion organization, in Brain Stem (PMID 31514009)
- the compound results in increased necrotic cell death, in Liver (PMID 31546213)

Compound: arsenite (MeSH C015001)
